Organism: Escherichia coli K-12
EC: 4.1.1.41
Copies in the complex: 6

Reactions catalysed:
Methylmalonyl-CoA + Hydrogen Ion => Carbon dioxide + Propionyl-CoA
R-Methylmalonyl-CoA + Hydrogen Ion => Propionyl-CoA + Carbon dioxide

Function:
Catalyzes the decarboxylation of methylmalonyl-CoA to propionyl-CoA. Could be part of a pathway that converts succinate to propionate.

Enzyme or complex: methylmalonyl-CoA decarboxylase (Methylmalonyl-CoA decarboxylase, scpB, UniProt P52045)